Cephaloglycin (USAN)
KEGG drug D03439
Also called: Cephaloglycin dihydrate; Kefocin (TN)

Properties
  Formula: C18H19N3O6S. 2H2O
  Exact mass: 441.1206
  Mol weight: 441.46

Efficacy
  Antibacterial, Cell wall biosynthesis inhibitor

Targets
  penicillin binding protein

Pathways of the targets
  Peptidoglycan biosynthesis (ko00550)

Interactions
  Drug interaction

Class
  Antibacterial
  DG01710  beta-Lactam antibiotic
  DG01714  Cephalosporin skeleton group
  DG01488  Cephem

Classification
  Drug groups > Antibacterial > DG01710  beta-Lactam antibiotic > DG01714  Cephalosporin skeleton group > DG01488  Cephem > DG01205  Cefaloglycin
  Antimicrobials > Antibacterials > Cell wall biosynthesis inhibitor, beta-lactam > Other cephalosporin

Comment
  Semisynthetic cephalosporin: narrow spectrum cephalosporin
  Chemical structure group: DG01205

Cross-references
  CAS: 22202-75-1
  PubChem: 17397579
  LigandBox: D03439
  J-GLOBAL: J244.455K
